A glycan

[Properties]
Mass: 1463.4
Composition: (GlcNAc)4 (LFuc)1 (Man)3

The glycan described above: (GlcNAc)4 (LFuc)1 (Man)3
KEGG glycan G00468

[References]
Katoh H et al. The structure of the asparagine-linked sugar chains of bovine brain ribonuclease. Carbohydr Res 195:273-93 (1990) PMID:2331705
Mizuochi T et al. Structural changes in the oligosaccharide chains of IgG in autoimmune MRL/Mp-lpr/lpr mice. J Immunol 145:1794-8 (1990) PMID:2391420
Saba JA et al. A study of immunoglobulin G glycosylation in monoclonal and polyclonal species by electrospray and matrix-assisted laser desorption/ionization mass spectrometry. Anal Biochem 305:16-31 (2002) PMID:12018942
Oda Y et al. A new fungal lectin recognizing alpha(1-6)-linked fucose in the N-glycan. J Biol Chem 278:32439-47 (2003) PMID:12788923
Endo T et al. Glycosylation of the variable region of immunoglobulin G--site specific maturation of the sugar chains. Mol Immunol 32:931-40 (1995) PMID:7476998
